Regulon: malR regulon
Species: Corynebacterium glutamicum ATCC 13032
Database: Abasy Atlas
Regulator gene: cg3315

Activated targets (10):
- rsmH (cg2377), S-adenosyl-methyltransferase MraW: weak evidence
- mfs (cg3311), major facilitator superfamily permease: strong evidence
- cg2651, hypothetical protein: weak evidence
- cg2903: weak evidence
- cg2430: weak evidence
- cg2336: weak evidence
- traP (cg3312), hypothetical protein: strong evidence
- cg1948: weak evidence
- pbpS (cg3313), membrane carboxypeptidase, penicillin-binding protein: strong evidence
- cg3344, hypothetical protein: weak evidence

Repressed targets (27):
- ldh (cg3219), L-lactate dehydrogenase: weak evidence
- cg2610, ABC-type dipeptide/oligopeptide/nickel transport system, component: weak evidence
- cg2904, hypothetical protein: strong evidence
- cg3335, malic enzyme: strong evidence
- cg0235, arabinosyltransferase, membrane protein: weak evidence
- res (cg1929), recombinase: strong evidence
- cg1911, hypothetical protein: strong evidence
- cg3314: strong evidence
- cg3316: strong evidence
- cg0722, RND superfamily drug efflux protein: weak evidence
- cg1967, hypothetical protein: weak evidence
- cg3343, membrane protein: weak evidence
- malR (cg3315), MarR family transcriptional regulator: strong evidence
- znR (cg2500), ArsR family transcriptional regulator: strong evidence
- cg0120, esterase: strong evidence
- cg1577, hydrolase: strong evidence
- cg0009, hypothetical protein: weak evidence
- cg2033, hypothetical protein: strong evidence
- cg1909, hypothetical protein: strong evidence
- cg0438, glycosyltransferase: strong evidence
- cg1905, hypothetical protein: strong evidence
- cg0111: strong evidence
- ipsA (cg2910), LacI family transcription regulator: strong evidence
- murA (cg0422), UDP-N-acetylglucosamine 1-carboxyvinyltransferase: strong evidence
- cg1090, gamma-glutamyltranspeptidase precursor: weak evidence
- cg3220, hypothetical protein: weak evidence
- cg1456, signal transduction protein: weak evidence
